EC 2.7.9.1: pyruvate, phosphate dikinase (BRENDA) (part 5 of 8)

Function (continued):
- metabolism (despite the diminished activities of enzymes involved in the TCA cycle and in the electron transport chain, the ATP levels do not appear to be significantly affected in cells stressed by the presence of hydrogen peroxide and nitrosative stress. A phospho-transfer networks mediated by acetate kinase, adenylate kinase, and nucleoside diphosphate kinase are involved in maintaining ATP homeostasis in the oxidatively challenged cells. This phospho-relay machinery orchestrated by substrate-level phosphorylation is aided by the upregulation in the activities of such enzymes like phosphoenolpyruvate carboxylase, pyruvate orthophosphate dikinase, and phosphoenolpyruvate synthase. The enhanced production of phosphoenolpyruvate and pyruvate further fuel the synthesis of ATP. The phospho-transfer system enables the organism to generate ATP irrespective of the carbon source utilized, and this metabolic reconfiguration enables the organism to fulfill its ATP need in an O2-independent manner by utilizing an intricate phospho-wire module aimed at maximizing the energy potential of PEP with the participation of AMP. While PPDK helps synthesize ATP from of phosphoenolpyruvate in the presence of AMP and diphosphate, phosphoenolpyruvate synthase produces the high energy triphosphate with the participation of AMP and phosphate. These two enzymes are markedly increased in activity in the bacteria grown in the stressed conditions. The two AMP-utilizing enzymes provide a more effective route to ATP than the traditional ADP-dependent pyruvate kinase); Pseudomonas fluorescens [Appanna 2016]
- metabolism (enzyme in cellular energy metabolism); Flaveria trinervia [Minges 2017c]
- metabolism (in C4 photosynthesis, pyruvate orthophosphate dikinase catalyzes the regeneration of phosphoenolpyruvate in the carbon shuttle pathway); Zea mays [Zhang 2018b]
- metabolism (key enzyme in the photosynthesis of C4 plants); Manihot esculenta [Wang 2018]
- metabolism (metabolic networks involved in its transformation into pyruvate, phosphoenolpyruvate (PEP) and ATP, overview. exposed to hydrogen peroxide in a mineral medium with glycerol as the sole carbon source, the microbe reconfigures its metabolism to generate ATP primarily via substrate-level phosphorylation. This alternative ATP-producing stratagem results in the synthesis of copious amounts of PEP and pyruvate. The production of these metabolites is mediated via the enhanced activities of such enzymes as pyruvatecarboxylase and phosphoenolpyruvate carboxylase. The high energy PEP is subsequentlyconverted into ATP with the aid of pyruvate phosphate dikinase, phosphoenolpyruvate synthase, and pyruvate kinase with the concomitant formation of pyruvate. The participation of the phosphotransfer enzymes like adenylate kinase and acetate kinase ensures the efficiency of this O2-independent energy-generating machinery. The increased activity of glycerol dehydrogenase in the stressed bacteria provides the necessary precursors to fuel this process. This H2O2-induced anaerobic life-style fortuitously evokes metabolic networks to an effective pathway that can be harnessed into the synthesis of ATP, PEP, and pyruvate); Pseudomonas fluorescens [Alhasawi 2016]
- metabolism (phosphoenolpyruvate carboxylase (EC 4.1.1.31), NADP-malic enzyme (EC 1.1.1.40), and pyruvate, phosphate dikinase participate in Hatch-Slack pathway known as C4 photosynthesis. The enzymes are the key enzymes of C4 photosynthesis evolved to concentrate CO2 for the Calvin cycle especiallyin dry and hot areas); Nicotiana tabacum [Doubnerova Hyskova 2014]
- metabolism (the enzyme PPDK is an auxiliary enzyme of glycolytic metabolism present in glycosomes, modelling, overview); Trypanosoma evansi [Rivero 2016]
- metabolism (the enzyme is involved in gluconeogenesis); Zea mays, Hoya carnosa [Famiani 2016]
- metabolism (the enzyme is involved in gluconeogenesis. In fruits from other plants than tomato, the bulk of any gluconeogenic flux proceeds via phosphoenolpyruvate carboxykinase, PEPCK); Capsicum annuum [Famiani 2016]
- metabolism (the enzyme is involved in gluconeogenesis. In fruits from other plants than tomato, the bulk of any gluconeogenic flux proceeds via phosphoenolpyruvate carboxykinase, PEPCK, whereas in tomato both PEPCK and PPDK can potentially be utilised. The conversion of pyruvate/acetyl-CoA to malate by the glyoxylate cycle, for which glyoxysomal isocitrate lyase is necessary, is not a major pathway utilised by gluconeogenesis in fruits under normal conditions of growth); Solanum lycopersicum [Famiani 2016]
- metabolism (the enzyme plays a controlling role in the phosphoenolpyruvate-regeneration phase of the C4 photosynthetic pathway); Zea mays [Chastain 2011]
- metabolism (the enzyme plays an important role in the central C metabolism between gluconeogenesis, glycolysis, and TCA cycle. Dysfunction of Brucella abortus fbp, glpX, ppdK, and mae but not of pckA or aceA homologues affects growth on gluconeogenic substrates in vitro); Brucella abortus [Zuniga-Ripa 2014]
- metabolism (the gluconeogenesis pathway in Leishmania parasites involves glycerol kinase, phosphoenolpyruvate carboxykinase, and pyruvate phosphate dikinase which allow the entry of glycerol, aspartate, and alanine into Leishmania mannogen, respectively. Contribution of these enzymes into gluconeogenesis differs between promastigotes and amastigotes, model of gluconeogenesis, overview); Leishmania mexicana [Rodriguez-Contreras 2014]
- physiological function (C4-PPDK expression in rice promotes nitrogen absorption from the soil. In addition, the photosynthesis rate of some transgenic IR64 lines is also increased in the greenhouse); Zea mays [Zhang 2010]
- physiological function (Nicotiana tabacum lines harboring the enzyme construct are more tolerant to aluminium stress (treatment with 0.1 mM AlCl3 for 10 days). The overexpression of the enzyme can serve to protect roots against aluminium toxicity); Mesembryanthemum crystallinum [Trejo-Tellez 2010]
- physiological function (PPDK is the key enzyme of the C4 pathway, and its activity may limit the photosynthesis rate in maize leaves. The amount of PPDK (unphosphorylated) involved in C4 photosynthesis is strictly controlled by light intensity); Zea mays [Chen 2014]
- physiological function (PPDK is the key enzyme of the C4 pathway, and its activity may limit the photosynthesis rate in maize leaves. The amount of PPDK (unphosphorylated) involved in C4 photosynthesis is strictly controlled by light intensity. Diverse regulatory pathways may work alone or in combination to fine-tune C4PPDK activity in response to changes in light); Zea mays [Chen 2014]
- physiological function (PPDK regulatory protein (PDRP) regulates the phosphate-dependent activation and ADP-dependent inactivation of PPDK by reversible phosphorylation); Zea mays [Jiang 2016]
- physiological function (a function of isozyme cyPPDK in rice is to modulate carbon metabolism during grain filling); Oryza sativa Japonica Group [Wang 2015]
- physiological function (enzyme PPDK is involved in ATP homeostasis in Pseudomonas fluorescens, overview); Pseudomonas fluorescens [Appanna 2016]
- physiological function (enzyme overexpression during senescence can significantly accelerate nitrogen remobilization from leaves, and thereby increase rosette growth rate and the weight and nitrogen content of seeds); Arabidopsis thaliana [Taylor 2010]
- physiological function (essential enzyme of C4 photosynthesis in plants); Flaveria pringlei [Minges 2017a]
- physiological function (essential enzyme of C4 photosynthetic pathway); Flaveria trinervia [Minges 2017b]
- physiological function (pyramiding expression of Zea mays genes encoding phosphoenolpyruvate carboxylase (PEPC) and pyruvate orthophosphate dikinase (PPDK) synergistically improve the photosynthetic characteristics of transgenic Triticum aestivum); Zea mays [Zhang 2014]
- physiological function (pyruvate phosphate dikinase (PPDK) is a diphosphate-dependent enzyme, which reversibly catalyzes conversion of phosphoenolpyruvate, diphosphate, and AMP into pyruvate, phosphate, and ATP. In trypanosomes, enzyme PPDK works in the glycolytic direction and participates in the maintenance of the glycosomal ATP/ADP balance. The glycosomal PPDK provides a metabolic flexibility by producing 2 ATP per phosphoenolpyruvate consumed. Role of enzyme PPDK in acetate production); Trypanosoma brucei [Deramchia 2014]
- physiological function (pyruvate phosphate dikinase is an auxiliary enzyme of glycolysis located in the glycosomes); Trypanosoma cruzi [Gonzalez-Marcano 2014]
- physiological function (pyruvate phosphate dikinase reversibly catalyzes the interconversion of phosphoenolpyruvate and pyruvic acid, leading to catabolism and adenosine triphosphate (ATP) synthesis or gluconeogenesis and ATP consumption. The orientation of the phosphorylatable histidine residue within the central domain of PPDK determines whether this enzyme promotes catabolism or gluconeogenesis); Zea mays, Trypanosoma brucei, Giardia intestinalis [Feng 2014]
- physiological function (the diphosphate-dependent pyruvate phosphate dikinase, that converts phosphoenolpyruvate, diphosphate, and AMP into pyruvate, phosphate, and ATP, is the first enzyme of one branch of a two-branched glycolytic auxiliary system in glycosomes, thus contributing to the ATP/ADP balance within the glycosomes. During growth of epimastigotes in batch culture an apparent decrease in the specific activity of PPDK is observed); Trypanosoma cruzi [Gonzalez-Marcano 2016]
- physiological function (the enzyme PPDK is involved in the entry of alanine into the essential gluconeogenesis pathway in amastigotes. The majority of alanine enters into the pathway via decarboxylation of pyruvate in promastigotes. Also L-lactate, an abundant glucogenic precursor in mammals, is used by Leishmania amastigotes to synthesize mannogen, entering the pathway through PPDK); Leishmania mexicana [Rodriguez-Contreras 2014]
- physiological function (the enzyme facilitates the survival of Manihot esculenta plants in response to abiotic stress); Manihot esculenta [Wang 2018]
- physiological function (the enzyme plays an important role in starch metabolism and structure in rice endosperm); Oryza sativa Japonica Group [Zhang 2018a]
- physiological function (the enzyme plays an important role in the maintenance of the ATP/ADP balance in glycosomes in this life-cycle stage of the parasite, as well as contributes in part to its glycolytic flux); Trypanosoma evansi [Rivero 2016]

Expression:
- down-regulated (a reduction in PPDK activities due to high temperature (31°C) is observed during the middle and late grain filling periods, accompanied by downregulated cyPPDK mRNA and protein levels, temperature effects on the developmental regulation of PPDK activity are confirmed at transcription, translation and post-translational levels); Oryza sativa Japonica Group [Wang 2015]
- up-regulated (H2O2 induces the enzyme expression); Pseudomonas fluorescens [Alhasawi 2016]
- up-regulated (both the cytosolic and chloroplastic isoforms of pyruvate, orthophosphate dikinase are up-regulated in naturally senescing leaves); Arabidopsis thaliana [Taylor 2010]
- up-regulated (enzyme PPDK is upregulated in Pseudomonas fluorescens cells exposed to H2O2 or nitrosative stress); Pseudomonas fluorescens [Appanna 2016]
- up-regulated (in the C4 pathway, enzyme activity is strictly regulated in an up/down manner by the level of incident light); Zea mays [Chastain 2011]
- up-regulated (the enzyme specific activity in tobacco leaves of drought stressed plants is significantly increased by 2.7fold after 11 days of stress compared to control plants); Nicotiana tabacum [Doubnerova Hyskova 2014]
- up-regulated (the transcript level and promoter activity of the enzyme (PPDK) are induced significantly during four abiotic stress treatments (waterlogging for 24 h, 100 mM abscisic acid for 24 h, 4°C for 1 h, and drought for 3 h). The MecyPPDK promoter is a novel inducible promoter); Manihot esculenta [Wang 2018]

Localisation:
- the enzyme is released from whole trypomastigotes upon addition of digitonin at increasing concentrations; Trypanosoma evansi [Rivero 2016]
- chloroplast; Zea mays, Spinacia oleracea, Atriplex halimus, Miscanthus x giganteus, Oryza sativa Japonica Group [Nakamoto 1987, Smith 1994, Chastain 2002, Salahas 2002, Chastain 2003, Wang 2008, Zhang 2018a]
- chloroplast (C3 chloroplasts); Arabidopsis thaliana [Chastain 2008]
- chloroplast (C4 chloroplasts); Zea mays [Chastain 2008]
- chloroplast (high levels of PPDK protein accumulate in mesophyll chloroplasts, identification of a transit peptide cleavage site, the mature isozyme C4PPDK contains the specific N-terminal sequence TTKK); Zea mays [Chen 2014]
- chloroplast (intracellular localization of PPDK investigated in 22 malic enzyme-crassulacean acid metabolism species); Sansevieria trifasciata, Lithops sp., Nopalxochia ackermannii, Crassula arborescens, Kalanchoe hildebrandtii, Alluaudia procera [Kondo 2000]
- chloroplast (the chloroplastic form accumulates in both mesophyll and veinal cells); Arabidopsis thaliana [Taylor 2010]
- cytoplasm; Zea mays, Solanum lycopersicum, Capsicum annuum, Hoya carnosa, Oryza sativa Japonica Group [Famiani 2016, Zhang 2018a]
- cytosol; Oryza sativa, Atriplex halimus, Oryza sativa Japonica Group, Manihot esculenta [Moons 1998, Salahas 2002, Wang 2015, Wang 2018, Wang 2020]
- cytosol (cytosolic mRNA of OsPPDKB is induced in the reproductive organs after pollination, and greatly increases until about 10 days after fertilization); Oryza sativa [Kang 2005]
- cytosol (intracellular localization of PPDK investigated in 22 malic enzyme-crassulacean acid metabolism species); Sansevieria trifasciata, Lithops sp., Nopalxochia ackermannii, Crassula arborescens, Kalanchoe hildebrandtii, Alluaudia procera [Kondo 2000]
- cytosol (seven isoforms of cytosolic PPDK of maize identified by proteomics, distinguished by deduced molecular mass, isoelectric point and slight differences in primary peptide sequence, in silico prediction of subcellular destination); Zea mays [Mechin 2007]
- cytosol (the cytosolic isoform accumulates preferentially in the veins); Arabidopsis thaliana [Taylor 2010]
- cytosol (the mature isozyme CyPPDKZm1 contains the 11-residue sequence MAPAPCGRSSQ); Zea mays [Chen 2014]
- extracellular (pyruvate phosphate dikinase is an excretory-secretory protein); Entamoeba histolytica [Saidin 2014]
- glycosome; Trypanosoma brucei, Trypanosoma evansi, Trypanosoma cruzi [Bringaud 1998, Rivero 2016, Gonzalez-Marcano 2016, Deramchia 2014]
- glycosome (matrix); Trypanosoma cruzi [Acosta 2004]
- glycosome (the main part of the 100 kDa enzyme form of PPDK is soluble); Trypanosoma cruzi [Gonzalez-Marcano 2014]
- glycosome membrane (the 75 kDa PPDK enzyme form is located peripherally at the glycosomal membrane); Trypanosoma cruzi [Gonzalez-Marcano 2014]
- plastid; Mesembryanthemum crystallinum [Trejo-Tellez 2010]
- soluble; Zea mays [Chen 2014]

Source tissue:
- PPDK polypeptide abundance and not PPDK activity is determined, because in the darkened leaves of C3 plants, PPDK is present largely as an inactive phosphorylated form; Solanum lycopersicum [Famiani 2016]
- both PPDK enzyme forms are found in all life-cycle stages of the parasite; Trypanosoma cruzi [Gonzalez-Marcano 2014]
- enzyme activity at different climates, cold climates at 14°C and warm climates at 25°C, overview; Zea mays [Wang 2008]
- optimization of plant culture conditions, the unusual C4 species shows high productivity in cold climates, high activity at 14°C, while PPDK is the key limiting factor for C4 photosynthesis at low temperature in other plants, e.g. Zea mays, overview; Miscanthus x giganteus [Wang 2008]
- aleurone (cytosolic mRNA of OsPPDKB is induced in the reproductive organs after pollination, and greatly increases until about 10 days after fertilization. This mRNA is localized mainly in the endosperm, aleurone, and scutellum of the developing kernel); Oryza sativa [Kang 2005]
- amastigote; Leishmania mexicana [Rodriguez-Contreras 2014]
- bloodstream form (427 90-13); Trypanosoma brucei [Deramchia 2014]
- commercial preparation; Microbispora rosea [Arakawa 2008]
- endosperm (constitutively expressed with a high expression in developing endosperm); Oryza sativa Japonica Group [Zhang 2018a]
- endosperm (cytosolic mRNA of OsPPDKB is induced in the reproductive organs after pollination, and greatly increases until about 10 days after fertilization. This mRNA is localized mainly in the endosperm, aleurone, and scutellum of the developing kernel); Oryza sativa [Kang 2005]
- endosperm (proteomic study of maize endosperm development, PPDK is important, overview); Zea mays [Mechin 2007]
- endosperm (time course analysis of seven developmental stages of maize, 4-40 days after pollination, significant PPDK accumulation at 21 days after pollination); Zea mays [Mechin 2007]
- endosperm (transcriptomic, proteomic and metabolic analysis of maize endosperm development, PPDK is important, overview); Zea mays [Prioul 2008]
- epimastigote; Trypanosoma cruzi [Acosta 2004, Gonzalez-Marcano 2016]
- epimastigote (during growth of epimastigotes in batch culture, an increase in the level of the 75 kDa enzyme form and a decrease of the 100 kDa enzyme form are observed. Expression of the 100 kDa PPDK slightly decreases, when the culture reaches the stationary phase, but its specific activity decreases about 3.25times to an almost undetectable level, and the phosphorylated 75 kDa PPDK signal increases significantly); Trypanosoma cruzi [Gonzalez-Marcano 2014]
- fruit (fruit wall of green and red pepper, low enzyme content); Capsicum annuum [Famiani 2016]
- fruit (ripe fruit flesh, the enzyme is located in skin, flesh, locular gel and columella of tomato fruits. Its abundance does not increase during ripening, but decreases during senescence); Solanum lycopersicum [Famiani 2016]
- kernel; Zea mays [Prioul 2008]
- kernel (cytosolic mRNA of OsPPDKB is induced in the reproductive organs after pollination, and greatly increases until about 10 days after fertilization. This mRNA is localized mainly in the endosperm, aleurone, and scutellum of the developing kernel); Oryza sativa [Kang 2005]
- leaf; Zea mays, Arundinaria sp., Flaveria pringlei, Flaveria brownii, Flaveria bidentis, Echinochloa crus-galli, Atriplex halimus, Miscanthus x giganteus, Arabidopsis thaliana, Nicotiana tabacum [Salahas 1990, Hatch 1975, Sugiyama 1973, Shirahashi 1978, Jenkins 1985, Rosche 1994, Usami 1995, Simon 1996, Salahas 2002, Doyle 2005, Motti 2007, Burnell 2006, Wang 2008, Zhang 2010, Taylor 2010, Doubnerova Hyskova 2014, Chen 2014]
- leaf (dark-treated); Zea mays [Sugiyama 1977]
- leaf (highly expressed in leaf and leaf sheath); Oryza sativa Japonica Group [Zhang 2018a]
- leaf (isozyme C4PPDK is especially expressed in leaves); Zea mays [Chen 2014]
- leaf (maize PPDK of leaves used for inhibitor studies); Zea mays [Motti 2007]
- leaf (maize inbred line A188, recombinant cold tolerant PPDK protein, 3'-part of Flaveria brownii (Asteraceae) PPDK fused to maize PPDK, exon-intron boundaries unaffected, in one of the constructs 17 amino acid positions altered, amounts of recombinant PPDK estimated by western blot and densitometry calculated on the basis of leaf fresh weight, wide range among individual plants); Zea mays [Ohta 2006]
- leaf (mature leaves, high enzyme content); Zea mays, Hoya carnosa [Famiani 2016]
- leaf (the content of PPDK g/fresh weight increases in tomato leaves as they mature until the mid-stage of development, and declines during their senescence); Solanum lycopersicum [Famiani 2016]
- leaf (the enzyme is considerately expressed mainly in functional leaves); Manihot esculenta [Wang 2018]
- leaf sheath (highly expressed in leaf and leaf sheath); Oryza sativa Japonica Group [Zhang 2018a]
- leaf vein (the cytosolic isoform accumulates preferentially in the veins); Arabidopsis thaliana [Taylor 2010]
- macrophage; Brucella abortus [Zuniga-Ripa 2014]
- mesophyll; Zea mays, Atriplex halimus, Arabidopsis thaliana [Nakamoto 1987, Smith 1994, Salahas 2002, Chastain 2003, Taylor 2010]
- procyclic form (EATRO1125.T7T); Trypanosoma brucei [Deramchia 2014]
- promastigote; Leishmania mexicana [Rodriguez-Contreras 2014]
- root; Oryza sativa [Moons 1998]
- scutellum (cytosolic mRNA of OsPPDKB is induced in the reproductive organs after pollination, and greatly increases until about 10 days after fertilization. This mRNA is localized mainly in the endosperm, aleurone, and scutellum of the developing kernel); Oryza sativa [Kang 2005]
- seed; Zea mays, Arabidopsis thaliana [Chastain 2011, Taylor 2010]
- seed (aleurone layer of developing seeds); Triticum aestivum, Hordeum vulgare, Avena sativa, Secale cereale, Oryza sativa, Setaria italica, Avena fatua, Hordeum murinum [Meyer 1982]
- seed (green immature seeds); Triticum aestivum [Meyer 1978]
- seed (variety Kitake of rice, early cellularization stages of syncitial-endosperm during seed development, separated analysis of pericarp, embryo and aleurone and seed embryo, regulatory phosphorylation of PPDK in the non-green seed embryo and in green outer pericarp layer, no regulatory phosphorylation of PPDK in the endosperm and aleurone layer, pool of inactive PPDK in mature seed most abundant, immunoblot analysis, PPDK assay, inhibition assay); Oryza sativa [Chastain 2006]
- seedling; Zea mays [Chen 2014]
- trophozoite; Entamoeba histolytica, Giardia intestinalis [Reeves 1968, Feng 2008]
- trypomastigote (Trypanosoma evansi does not undergo stage-dependent differentiations, it occurs only as bloodstream form); Trypanosoma evansi [Rivero 2016]

References:
[Reeves 1968] Reeves, R.E. A new enzyme with the glycolytic function of pyruvate kinase (1968), J. Biol. Chem., 243, 3202-3204.
[Salahas 1990] Salahas, G.; Manetas, Y.; Gavalas, N.A. Effects of glycerol on in vitro stability and regulatory activation /inactivation of pyruvate, orthophosphate dikinase of Zea mays (1990), Photosynth. Res., 26, 9-17.
[Hatch 1975] Hatch, M.D.; Slack, C.R. Pyruvate, Pi dikinase from leaves (1975), Methods Enzymol., 42C, 212-219.
[Sugiyama 1973] Sugiyama, T. Purification, molecular, and catalytic properties of pyruvate phosphate dikinase from the maize leaf (1973), Biochemistry, 12, 2862-2868.
[Meyer 1982] Meyer, A.O.; Kelly, G.J.; Latzko, E. Pyruvate orthophosphate dikinase from the immature grains of cereal grasses (1982), Plant Physiol., 69, 7-10.
[Shirahashi 1978] Shirahashi, K.; Hayakawa, S.; Sugiyama, T. Cold lability of pyruvate, orthophosphate dikinase in the maize leaf (1978), Plant Physiol., 62, 826-830.
[Jenkins 1985] Jenkins, C.L.D.; Hatch, M.D. Properties and reaction mechanism of C4 leaf pyruvate,Pi dikinase (1985), Arch. Biochem. Biophys., 239, 53-62.
[Sugiyama 1977] Sugiyama, T.; Iwaki, H. Purification and partial characterization of inactive pyruvate orthophosphate dikinase from dark-treated maize leaves (1977), Agric. Biol. Chem., 41, 1239-1244.
[Meyer 1978] Meyer, A.O.; Kelly, G.J.; Latzko, E. Pyruvate orthophosphate dikinase of immature wheat grains (1978), Plant Sci. Lett., 12, 35-40.
[Nakamoto 1987] Nakamoto, H.; Edwards, G.E. Effect of adenine nucleotides on the reaction catalyzed by pyruvate,orthophosphate dikinase in maize (1987), Biochim. Biophys. Acta, 924, 360-368.
[Rosche 1994] Rosche, E.; Streubel, M.; Westhoff, P. Primary structure of the photosynthetic pyruvate orthophosphate dikinase of the C3 plant Flaveria pringlei and expression analysis of pyruvate orthophosphate dikinase sequences in C3, C3-C4 and C4 Flaveria species (1994), Plant Mol. Biol., 26, 763-769.
[Smith 1994] Smith, C.M.; Duff, S.M.; Chollet, R. Partial purification and characterization of maize-leaf pyruvate, orthophosphate dikinase regulatory protein: a low-abundance, mesophyll-chloroplast stromal protein (1994), Arch. Biochem. Biophys., 308, 200-206.
[Usami 1995] Usami, S.; Ohta, S.; Komari, T.; Burnell, J.N. Cold stability of pyruvate, orthophosphate dikinase of Flaveria brownii (1995), Plant Mol. Biol., 27, 969-980.
[Simon 1996] Simon, J.P. Molecular forms and kinetic properties of pyruvate, Pi dikinase from two populations of barnyard grass (Echinochloa crus-galli) from sites of contrasting climates (1996), Aust. J. Plant Physiol., 23, 191-199.
[Bringaud 1998] Bringaud, F.; Baltz, D.; Baltz, T. Functional and molecular characterization of a glycosomal PPi-dependent enzyme in trypanosomatids: pyruvate, phosphate dikinase (1998), PROC. NATL. ACAD. SCI. USA, 95, 7963-7968.
[Moons 1998] Moons, A.; Valcke, R.; Van Montagu, M. Low-oxygen stress and water deficit induce cytosolic pyruvate orthophosphate dikinase (PPDK) expression in roots of rice, a C3 plant (1998), Plant J., 15, 89-98.
[Kondo 2000] Kondo, A.; Nose, A.; Yuasa, H.; Ueno, O. Species variation in the intracellular localization of pyruvate, Pi dikinase in leaves of crassulacean-acid-metabolism plants: an immunogold electron-microscope study (2000), Planta, 210, 611-621.
[Chastain 2002] Chastain, C.J.; Fries, J.P.; Vogel, J.A.; Randklev, C.L.; Vossen, A.P.; Dittmer, S.K.; Watkins, E.E.; Fiedler, L.J.; Wacker, S.A.; Meinhover, K.C.; Sarath, G.; Chollet, R. Pyruvate,orthophosphate dikinase in leaves and chloroplasts of C(3) plants undergoes light-/dark-induced reversible phosphorylation (2002), Plant Physiol., 128, 1368-1378.
[Salahas 2002] Salahas, G.; Cormas, E.; Zervoudakis, G. Cold inactivation of phosphoenolpyruvate carboxylase and pyruvate orthophosphate dikinase from the C4 perennial plant Atriplex halimus (2002), Russ. J. Plant Physiol., 49, 211-215.
[Chastain 2003] Chastain, C.J.; Chollet, R. Regulation of pyruvate, orthophosphate dikinase by ADP-/Pi-dependent reversible phosphorylation in C3 and C4 plants (2003), Plant Physiol. Biochem., 41, 523-532.
[Acosta 2004] Acosta, H.; Dubourdieu, M.; Quinones, W.; Caceres, A.; Bringaud, F.; Concepcion, J.L. Pyruvate phosphate dikinase and pyrophosphate metabolism in the glycosome of Trypanosoma cruzi epimastigotes (2004), Comp. Biochem. Physiol. B, 138, 347-356.
[Doyle 2005] Doyle, J.R.; Burnell, J.N.; Haines, D.S.; Llewellyn, L.E.; Motti, C.A.; Tapiolas, D.M. A rapid screening method to detect specific inhibitors of pyruvate orthophosphate dikinase as leads for C4 plant-selective herbicides (2005), J. Biomol. Screen., 10, 67-75.
[Kang 2005] Kang, H.G.; Park, S.; Matsuoka, M.; An, G. White-core endosperm floury endosperm-4 in rice is generated by knockout mutations in the C-type pyruvate orthophosphate dikinase gene (OsPPDKB) (2005), Plant J., 42, 901-911.
[Motti 2007] Motti, C.A.; Bourne, D.G.; Burnell, J.N.; Doyle, J.R.; Haines, D.S.; Liptrot, C.H.; Llewellyn, L.E.; Ludke, S.; Muirhead, A.; Tapiolas, D.M. Screening marine fungi for inhibitors of the C4 plant enzyme pyruvate phosphate dikinase: unguinol as a potential novel herbicide candidate (2007), Appl. Environ. Microbiol., 73, 1921-1927.
[Burnell 2006] Burnell, J.N.; Chastain, C.J. Cloning and expression of maize-leaf pyruvate, Pi dikinase regulatory protein gene (2006), Biochem. Biophys. Res. Commun., 345, 675-680.
[Ohta 2006] Ohta, S.; Ishida, Y.; Usami, S. High-level expression of cold-tolerant pyruvate, orthophosphate dikinase from a genomic clone with site-directed mutations in transgenic maize (2006), Mol. Breed., 18, 29-38.
[Mechin 2007] Mechin, V.; Thevenot, C.; Le Guilloux, M.; Prioul, J.L.; Damerval, C. Developmental analysis of maize endosperm proteome suggests a pivotal role for pyruvate orthophosphate dikinase (2007), Plant Physiol., 143, 1203-1219.
[Chastain 2006] Chastain, C.J.; Heck, J.W.; Colquhoun, T.A.; Voge, D.G.; Gu, X.Y. Posttranslational regulation of pyruvate, orthophosphate dikinase in developing rice (Oryza sativa) seeds (2006), Planta, 224, 924-934.
[Arakawa 2008] Arakawa, H.; Karasawa, K.; Munakata, E.; Obinata, R.; Maeda, M.; Suzuki, S.; Kamahori, M.; Kambara, H. Development of bioluminescent pyrophosphate assay using pyruvate phosphate dikinase and its application to single-nucleotide polymorphism analysis (2008), Anal. Biochem., 379, 86-90.
[Feng 2008] Feng, X.M.; Cao, L.J.; Adam, R.D.; Zhang, X.C.; Lu, S.Q. The catalyzing role of PPDK in Giardia lamblia (2008), Biochem. Biophys. Res. Commun., 367, 394-398.
[Prioul 2008] Prioul, J.L.; Mechin, V.; Damerval, C. Molecular and biochemical mechanisms in maize endosperm development: The role of pyruvate-Pi-dikinase and Opaque-2 in the control of C/N ratio (2008), C. R. Biol., 331, 772-779.
[Chastain 2008] Chastain, C.J.; Xu, W.; Parsley, K.; Sarath, G.; Hibberd, J.M.; Chollet, R. The pyruvate, orthophosphate dikinase regulatory proteins of Arabidopsis possess a novel, unprecedented Ser/Thr protein kinase primary structure (2008), Plant J., 53, 854-863.
[Wang 2008] Wang, D.; Portis, A.R.; Moose, S.P.; Long, S.P. Cool C4 photosynthesis: pyruvate pi dikinase expression and activity corresponds to the exceptional cold tolerance of carbon assimilation in Miscanthus x giganteus (2008), Plant Physiol., 148, 557-567.
[Zhang 2010] Zhang, J.; Bandyopadhyay, A.; Sellappan, K.; Wang, G.; Xie, H.; Datta, K.; Datta, S. Characterization of a C4 maize pyruvate orthophosphate dikinase expressed in C3 transgenic rice plants (2010), Afr. J. Biotechnol., 9, 234-242.
[Chastain 2011] Chastain, C.J.; Failing, C.J.; Manandhar, L.; Zimmerman, M.A.; Lakner, M.M.; Nguyen, T.H. Functional evolution of C4 pyruvate, orthophosphate dikinase (2011), J. Exp. Bot., 62, 3083-3091.
[Taylor 2010] Taylor, L.; Nunes-Nesi, A.; Parsley, K.; Leiss, A.; Leach, G.; Coates, S.; Wingler, A.; Fernie, A.R.; Hibberd, J.M. Cytosolic pyruvate,orthophosphate dikinase functions in nitrogen remobilization during leaf senescence and limits individual seed growth and nitrogen content (2010), Plant J., 62, 641-652.
[Trejo-Tellez 2010] Trejo-Tellez, L.; Stenzel, R.; Gomez-Merino, F.; Schmitt, J. Transgenic tobacco plants overexpressing pyruvate phosphate dikinase increase exudation of organic acids and decrease accumulation of aluminum in the roots (2010), Plant Soil, 326, 187-198.
[Doubnerova Hyskova 2014] Doubnerova Hyskova, V.; Miedzi?ska, L.; Dobra, J.; Vankova, R.; Ry?lava, H. Phosphoenolpyruvate carboxylase, NADP-malic enzyme, and pyruvate, phosphate dikinase are involved in the acclimation of Nicotiana tabacum L. to drought stress (2014), J. Plant Physiol., 171, 19-25.
[Appanna 2016] Appanna, V.P.; Alhasawi, A.A.; Auger, C.; Thomas, S.C.; Appanna, V.D. Phospho-transfer networks and ATP homeostasis in response to an ineffective electron transport chain in Pseudomonas fluorescens (2016), Arch. Biochem. Biophys., 606, 26-33.
[Saidin 2014] Saidin, S.; Yunus, M.H.; Zakaria, N.D.; Razak, K.A.; Huat, L.B.; Othman, N.; Noordin, R. Production of recombinant Entamoeba histolytica pyruvate phosphate dikinase and its application in a lateral flow dipstick test for amoebic liver abscess (2014), BMC Infect. Dis., 14, 182.
[Feng 2014] Feng, X.; Yang, C.; Zheng, W.; Wen, J. Structural and evolutionary characteristics of pyruvate phosphate dikinase in Giardia lamblia and other amitochondriate protozoa (2014), Chin. Med. Sci., 127, 4097-4103.
[Alhasawi 2016] Alhasawi, A.; Thomas, S.C.; Appanna, V.D. Metabolic networks to generate pyruvate, PEP and ATP from glycerol in Pseudomonas fluorescens (2016), Enzyme Microb. Technol., 85, 51-56.
[Rivero 2016] Rivero, L.A.; Concepcion, J.L.; Quintero-Troconis, E.; Quinones, W.; Michels, P.A.; Acosta, H. Trypanosoma evansi contains two auxiliary enzymes of glycolytic metabolism: phosphoenolpyruvate carboxykinase and pyruvate phosphate dikinase (2016), Exp. Parasitol., 165, 7-15.
[Gonzalez-Marcano 2016] Gonzalez-Marcano, E.; Acosta, H.; Mijares, A.; Concepcion, J.L. Kinetic and molecular characterization of the pyruvate phosphate dikinase from Trypanosoma cruzi (2016), Exp. Parasitol., 165, 81-87.
[Zuniga-Ripa 2014] Zuniga-Ripa, A.; Barbier, T.; Conde-Alvarez, R.; Martinez-Gomez, E.; Palacios-Chaves, L.; Gil-Ramirez, Y.; Grillo, M.J.; Letesson, J.J.; Iriarte, M.; Moriyon, I. Brucella abortus depends on pyruvate phosphate dikinase and malic enzyme but not on Fbp and GlpX fructose-1,6-bisphosphatases for full virulence in laboratory models (2014), J. Bacteriol., 196, 3045-3057.
[Deramchia 2014] Deramchia, K.; Morand, P.; Biran, M.; Millerioux, Y.; Mazet, M.; Wargnies, M.; Franconi, J.M.; Bringaud, F. Contribution of pyruvate phosphate dikinase in the maintenance of the glycosomal ATP/ADP balance in the Trypanosoma brucei procyclic form (2014), J. Biol. Chem., 289, 17365-17378.
[Rodriguez-Contreras 2014] Rodriguez-Contreras, D.; Hamilton, N. Gluconeogenesis in Leishmania mexicana: contribution of glycerol kinase, phosphoenolpyruvate carboxykinase, and pyruvate phosphate dikinase (2014), J. Biol. Chem., 289, 32989-33000.
[Famiani 2016] Famiani, F.; Paoletti, A.; Battistelli, A.; Moscatello, S.; Chen, Z.H.; Leegood, R.C.; Walker, R.P. Phosphoenolpyruvate carboxykinase, pyruvate orthophosphate dikinase and isocitrate lyase in both tomato fruits and leaves, and in the flesh of peach and some other fruits (2016), J. Plant Physiol., 202, 34-44.
[Gonzalez-Marcano 2014] Gonzalez-Marcano, E.; Mijares, A.; Quinones, W.; Caceres, A.; Concepcion, J.L. Post-translational modification of the pyruvate phosphate dikinase from Trypanosoma cruzi (2014), Parasitol. Int., 63, 80-86.
[Wang 2015] Wang, Z.M.; Li, H.X.; Liu, X.F.; He, Y.; Zeng, H.L. Reduction of pyruvate orthophosphate dikinase activity is associated with high temperature-induced chalkiness in rice grains (2015), Plant Physiol. Biochem., 89, 76-84.
[Chen 2014] Chen, Y.B.; Lu, T.C.; Wang, H.X.; Shen, J.; Bu, T.T.; Chao, Q.; Gao, Z.F.; Zhu, X.G.; Wang, Y.F.; Wang, B.C. Posttranslational modification of maize chloroplast pyruvate orthophosphate dikinase reveals the precise regulatory mechanism of its enzymatic activity (2014), Plant Physiol., 165, 534-549.
[Jiang 2016] Jiang, L.; Chen, Y.B.; Zheng, J.; Chen, Z.; Liu, Y.; Tao, Y.; Wu, W.; Chen, Z.; Wang, B.C. Structural basis of reversible phosphorylation by maize pyruvate orthophosphate dikinase regulatory protein (2016), Plant Physiol., 170, 732-741.
[Zhang 2014] Zhang, H.; Xu, W.; Wang, H.; Hu, L.; Li, Y.; Qi, X.; Zhang, L.; Li, C.; Hua, X. Pyramiding expression of maize genes encoding phosphoenolpyruvate carboxylase (PEPC) and pyruvate orthophosphate dikinase (PPDK) synergistically improve the photosynthetic characteristics of transgenic wheat (2014), Protoplasma, 251, 1163-1173.
[Wang 2018] Wang, H.; Liu, C.; Ma, P.; Lu, C.; Li, K.; Wang, W. Functional characterization of cytosolic pyruvate phosphate dikinase gene (MecyPPDK) and promoter (mecyPPDKP) of cassava in response to abiotic stress in transgenic tobacco (2018), Crop Sci., 58, 2002-2009 .
[Wang 2020] Wang, H.; Ham, T.H.; Im, D.E.; Lar, S.M.; Jang, S.G.; Lee, J.; Mo, Y.; Jeung, J.U.; Kim, S.T.; Kwon, S.W. A new SNP in rice gene encoding pyruvate phosphate dikinase (PPDK) associated with floury endosperm (2020), Genes (Basel), 11, 465 .
[Zhang 2018a] Zhang, L.; Zhao, L.; Lin, L.; Zhao, L.; Liu, Q.; Wei, C. A novel mutation of OsPPDKB, encoding pyruvate orthophosphate dikinase, affects metabolism and structure of starch in the rice endosperm (2018), Int. J. Mol. Sci., 19, 2268 .
[Zhang 2018b] Zhang, Y.; Giuliani, R.; Zhang, Y.; Zhang, Y.; Araujo, W.L.; Wang, B.; Liu, P.; Sun, Q.; Cousins, A.; Edwards, G.; Fernie, A.; Brutnell, T.P.; Li, P. Characterization of maize leaf pyruvate orthophosphate dikinase using high throughput sequencing (2018), J. Integr. Plant Biol., 60, 670-690 .
[Minges 2017a] Minges, A.; Groth, G. Small-molecule inhibition of pyruvate phosphate dikinase targeting the nucleotide binding site (2017), PLoS ONE, 12, e0181139 .
[Minges 2017b] Minges, A.; Hoeppner, A.; Groth, G. Trapped intermediate state of plant pyruvate phosphate dikinase indicates substeps in catalytic swiveling domain mechanism (2017), Protein Sci., 26, 1667-1673 .
[Minges 2017c] Minges, A.; Ciupka, D.; Winkler, C.; Hoeppner, A.; Gohlke, H.; Groth, G. Structural intermediates and directionality of the swiveling motion of pyruvate phosphate dikinase (2017), Sci. Rep., 7, 45389 .